Subunit: RGS20
Organism: Homo sapiens

Complexes listed under this subunit:
- RSG20-MT1-MT2 complex: RGS20, MTNR1A, MTNR1B [CORUM; PMID 20859254]